Subunit: CDC45
Organism: Homo sapiens

Complexes listed under this subunit:
- CDC45, TICRR, MTBP [KEGG-MEDICUS]
- HT_DM_Cluster76: CDC45, EIF2B5, ACOX1, PPWD1, SGSM3, COG4 [Compleat; PMID 22036573]